MNXR135884: Lysophospholipase L2 (2-acylglycerophosphoethanolamine, n-C18:1)

Reaction: 2-Acyl-sn-glycero-3-phosphoethanolamine octadec-11-enoyl (MNXM146496) + H2O (WATER) = octadecenoate (MNXM65309) + sn-glycero-3-phosphoethanolamine (MNXM734941)
Not balanced or not checked.
Compounds:
- 2-Acyl-sn-glycero-3-phosphoethanolamine octadec-11-enoyl (MNXM146496; seedM:cpd15342)
- H2O (WATER; mnx:WATER), H2O, charge 0, SMILES [H]O[H]
- octadecenoate (MNXM65309; chebi:78049), CO2*, charge -1, SMILES [*]C(=O)[O-]
- sn-glycero-3-phosphoethanolamine (MNXM734941; chebi:143890), C5H14NO6P, charge 0, SMILES [NH3+]CCOP(=O)([O-])OC[C@H](O)CO
EC numbers: 3.1.1.5 (lysophospholipase)

The same reaction in each source database:
- ModelSEED rxn08844 (Lysophospholipase L2 (2-acylglycerophosphoethanolamine, n-C18:1); LPLIPAL2E181): H2O + 2-Acyl-sn-glycero-3-phosphoethanolamine octadec-11-enoyl = H+ + Glycerophosphoethanolamine + octadecenoate
